Pathway figure: Early steps of HIV-1 replication and cGAS-STING pathway activation in response to viral cDNA
Paper: HIV-1 and Its Strategy for Hiding Viral cDNA from STING-Mediated Innate Immunity. Anna Mashkovskaia, et al. Int J Mol Sci. 2025 Dec;26(23). PMC12692374, F1
Possible Homo sapiens genes, matched automatically to the figure's text: IRF3, TBK1, CD4, CCR5, CGAS

Caption: Early steps of HIV-1 replication and cGAS-STING pathway activation in response to viral cDNA. After HIV-1 capsid enters the cell cytoplasm, a cDNA copy of the viral genome is synthesized by the viral reverse transcriptase. The cDNA within the capsid is transported into the nucleus through the nuclear pore, where it becomes integrated into the host cell genome, leading to the productive infection. In the case of a premature capsid disassembly in the cytoplasm, viral cDNA is detected by cGAS, resulting in cGAMP production and activation of the cGAS-STING pathway. Created in BioRender. Rozina, A. (2025) https://BioRender.com/xs8pnzn (accessed on 28 October 2025)
